Parageobacillus thermoglucosidasius NCIMB 11955 genome-scale model (BioModels BIOMD0000001084): 00520 - Amino sugar and nucleotide sugar metabolism
Organism: Parageobacillus thermoglucosidasius
35 reactions and 84 genes.

1. ATP:D-fructose 6-phosphotransferase (HEX7), EC 2.7.1.1, 2.7.1.4
   D-Fructose + ATP -> D-Fructose 6-phosphate + ADP  (cytosol)
   Genes: RTMO02454
   KEGG R00867; MetaNetX MNXR100614

2. D-glucosamine-6-phosphate ketol-isomerase(deaminating) (G6PDA), EC 3.5.99.6
   H2O + D-Glucosamine (gam6p_c) <-> Ammonium + D-Fructose 6-phosphate  (cytosol)
   Genes: RTMO01048
   Rhea 12172; KEGG R00765; MetaNetX MNXR99905

3. L-glutamine:D-fructose-6-phosphate aminotransferase (hexose isomerizing) (F6PISO), EC 2.6.1.16
   L-Glutamine + D-Fructose 6-phosphate -> L-Glutamate + D-Glucosamine (gam6p_c)  (cytosol)
   Genes: RTMO03239
   Rhea 13237; KEGG R00768; MetaNetX MNXR106675

4. N-Acetyl-D-glucosamine-6-phosphate amidohydrolase (AGDC), EC 3.5.1.25
   H2O + N-Acetyl-D-glucosamine <-> D-Glucosamine (gam6p_c) + Acetate  (cytosol)
   Genes: RTMO01051
   Rhea 22936; KEGG R02059; MetaNetX MNXR95528

5. D-glucosamine 1,6-phosphomutase (PGAMT), EC 5.4.2.10
   D-Glucosamine (gam6p_c) <-> alpha-D-Glucosamine  (cytosol)
   Genes: RTMO03238
   Rhea 23424; KEGG R02060; MetaNetX MNXR102526

6. Acetyl-CoA:D-glucosamine-1-phosphate N-acetyltransferase (ACCOAT), EC 2.3.1.157
   alpha-D-Glucosamine + Acetyl-CoA -> N-Acetyl-alpha-D-glucosamine 1-phosphate + CoA  (cytosol)
   Genes: RTMO02942
   Rhea 13725; KEGG R05332; MetaNetX MNXR109490

7. UTP:N-acetyl-alpha-D-glucosamine-1-phosphate uridylyltransferase (AAGAMPT), EC 2.7.7.23
   N-Acetyl-alpha-D-glucosamine 1-phosphate + UTP -> Pyrophosphate + UDP-N-acetyl-D-glucosamine + 2 H+  (cytosol)
   Genes: RTMO02942
   Rhea 13509; KEGG R00416; MetaNetX MNXR106519

8. UDP-N-acetyl-D-glucosamine 2-epimerase (UAG2EMA), EC 3.2.1.183
   H2O + UDP-N-acetyl-D-glucosamine -> UDP + N-Acetyl-D-mannosamine  (cytosol)
   Genes: RTMO05209
   Rhea 30683; KEGG R00414; MetaNetX MNXR105025

9. UDP-N-acetyl-D-glucosamine 2-epimerase (UAG2E), EC 5.1.3.14
   UDP-N-acetyl-D-glucosamine <-> UDP-N-acetyl-D-mannosamine  (cytosol)
   Genes: RTMO05209
   Rhea 17213; KEGG R00420; MetaNetX MNXR141025

10. UDP-N-acetyl-alpha-D-mannosamine:NAD+ 6-oxidoreductase (UACMAMO), EC 1.1.1.336
   H2O + 2 NAD+ + UDP-N-acetyl-D-mannosamine -> UDP-N-acetyl-D-mannosaminouronate + 2 NADH  (cytosol)
   Genes: RTMO05629 or RTMO02261 or RTMO01041 or RTMO02259 or RTMO05206 or RTMO02260 or RTMO02545 or RTMO01643 or RTMO03137 or RTMO05158 or RTMO02838 or RTMO00898 or RTMO01107 or RTMO05835
   Rhea 25780; KEGG R03317; MetaNetX MNXR141283

11. Phosphoenolpyruvate:UDP-N-acetyl-D-glucosamine 1-carboxyvinyl-transferase (UAGCVT), EC 2.5.1.7
   UDP-N-acetyl-D-glucosamine + Phosphoenolpyruvate -> H+ + Orthophosphate + UDP-N-acetyl-3-(1-carboxyvinyl)-D-glucosamine  (cytosol)
   Genes: RTMO03965 or RTMO00218
   Rhea 18681; KEGG R00660; MetaNetX MNXR105032

12. UDP-N-acetylmuramate:NADP+ oxidoreductase (UACCGOR), EC 1.3.1.98
   NADH + H+ + UDP-N-acetyl-3-(1-carboxyvinyl)-D-glucosamine -> NAD+ + UDP-N-acetylmuramate  (cytosol)
   Genes: RTMO03928 or RTMO04093
   KEGG R03191; MetaNetX MNXR143502

13. UDP-N-acetylmuramate:NADP+ oxidoreductase (UAPGR), EC 1.3.1.98
   NADPH + H+ + UDP-N-acetyl-3-(1-carboxyvinyl)-D-glucosamine -> UDP-N-acetylmuramate + NADP+  (cytosol)
   Genes: RTMO03928 or RTMO04093
   Rhea 12248; KEGG R03192; MetaNetX MNXR141027

14. D-glucose-6-phosphate aldose-ketose-isomerase (PGI), EC 5.3.1.9
   D-Fructose 6-phosphate <-> Glucose 6-phosphate  (cytosol)
   Genes: RTMO03139 or RTMO02767
   Rhea 11816; KEGG R00771; MetaNetX MNXR106678

15. alpha-D-glucose 1,6-phosphomutase (PGMT), EC 5.4.2.2, 5.4.2.8, 5.4.2.5
   D-Glucose <-> Glucose 6-phosphate  (cytosol)
   Genes: RTMO05282 or RTMO02036
   KEGG R08639; MetaNetX MNXR102548

16. D-mannose-6-phosphate aldose-ketose-isomerase (MAN6PI), EC 5.3.1.8
   D-Mannose-6-phosphate <-> D-Fructose 6-phosphate  (cytosol)
   Genes: RTMO00243 or RTMO02851
   KEGG R01819; MetaNetX MNXR101382

17. ATP:alpha-D-galactose 1-phosphotransferase (GALKr), EC 2.7.1.6
   D-Galactose + ATP <-> Alpha-D-Galactose 1-phosphate + ADP  (cytosol)
   Genes: RTMO02517
   Rhea 13553; KEGG R01092; MetaNetX MNXR99985

18. UTP:alpha-D-galactose-1-phosphate uridylyltransferase (GALT), EC 2.7.7.10
   Alpha-D-Galactose 1-phosphate + UTP -> Pyrophosphate + UDP-D-galactose + H+  (cytosol)
   Genes: RTMO02519
   Rhea 14209; KEGG R00502; MetaNetX MNXR100014

19. UDP-glucose 4-epimerase (UDPG4E), EC 5.1.3.2
   UDP-glucose <-> UDP-D-galactose  (cytosol)
   Genes: RTMO02552 or RTMO02518
   Rhea 22168; KEGG R00291; MetaNetX MNXR143428

20. UDP-glucose:alpha-D-galactose-1-phosphate uridylyltransferase (UGLT), EC 2.7.7.12
   UDP-glucose + Alpha-D-Galactose 1-phosphate <-> UDP-D-galactose + D-Glucose  (cytosol)
   Genes: RTMO12345
   Rhea 13989; KEGG R00955; MetaNetX MNXR143436

21. UTP:alpha-D-glucose-1-phosphate uridylyltransferase (GALUi), EC 2.7.7.9, 2.7.7.64
   UTP + D-Glucose -> Pyrophosphate + UDP-glucose + H+  (cytosol)
   Genes: RTMO02542 or RTMO02543 or RTMO00242 or RTMO02540 or RTMO02020
   Rhea 19889; KEGG R00289; MetaNetX MNXR143121

22. UDP-glucose:NAD+ 6-oxidoreductase (UDPGD), EC 1.1.1.22
   H2O + UDP-glucose + 2 NAD+ -> UDP-glucuronate + 2 NADH + 3 H+  (cytosol)
   Genes: RTMO02018 or RTMO00301
   Rhea 23596; KEGG R00286; MetaNetX MNXR141783

23. UDP-glucuronate 4-epimerase (UGE), EC 5.1.3.6
   UDP-glucuronate + 3 H+ -> UDP-D-galacturonate  (cytosol)
   Genes: RTMO02017
   Rhea 11404; KEGG R01385; MetaNetX MNXR105084

24. UDP-glucuronate decarboxylase (UDPGDC), EC 4.1.1.35
   UDP-glucuronate + 3 H+ -> CO2 + UDP-D-xylose  (cytosol)
   Genes: RTMO06070
   KEGG R01384

25. UDP-arabinose 4-epimerase (XYLAT), EC 5.1.3.5
   UDP-L-arabinose <-> UDP-D-xylose  (cytosol)
   Genes: RTMO06069
   KEGG R01473

26. ATP:alpha-D-glucose-1-phosphate adenylyltransferase (GLGC), EC 2.7.7.27
   ATP + D-Glucose -> Pyrophosphate + ADP-glucose  (cytosol)
   Genes: RTMO03215 or RTMO03214
   Rhea 12120; KEGG R00948; MetaNetX MNXR100243

27. alpha-L-arabinan arabinofuranohydrolase (ARABINANHY), EC 3.2.1.55
   2 H2O + alpha-L-Arabinan <-> 3 L-Arabinose  (cytosol)
   Genes: RTMO01733 or RTMO01745
   KEGG R01762; MetaNetX MNXR107161

28. L-arabinokinase (ARAK), EC 2.7.1.46
   L-Arabinose + ATP + H+ -> ADP + beta-L-Arabinose 1-phosphate  (cytosol)
   Genes: RTMO06068
   KEGG R01754

29. UDP-sugar pyrophosphorylase (ARAAT), EC 2.7.7.64
   UTP + beta-L-Arabinose 1-phosphate -> Pyrophosphate + UDP-L-arabinose  (cytosol)
   Genes: RTMO06067
   KEGG R08845

30. protein-N(pi)-phosphohistidine:D-mannose 6-phosphotransferase (MANPT), EC 2.7.1.191
   D-Mannose + Protein N(pi)-phospho-L-histidine -> D-Mannose-6-phosphate + prohis  (cytosol)
   Genes: RTMO00973
   Rhea 49232; KEGG R02630; MetaNetX MNXR107630

31. D-mannose 6-phosphate 1,6-phosphomutase (MPPM), EC 5.4.2.8
   D-Mannose-6-phosphate <-> D-Mannose-1-phosphate  (cytosol)
   Genes: RTMO05282 or RTMO02036
   Rhea 11140; KEGG R01818; MetaNetX MNXR101729

32. GTP:alpha-D-mannose-1-phosphate guanylyltransferase (MAN1PT), EC 2.7.7.13
   D-Mannose-1-phosphate + GTP + H+ -> GDP-mannose + Pyrophosphate  (cytosol)
   Genes: RTMO02039
   Rhea 15229; KEGG R00885; MetaNetX MNXR101375

33. protein-N(pi)-phosphohistidine:D-glucosamine 6-phosphotransferase (GAMPT), EC 2.7.1.69
   D-Glucosamine (gam_c) + Protein N(pi)-phospho-L-histidine -> D-Glucosamine (gam6p_c) + prohis  (cytosol)
   Genes: RTMO01633 or RTMO01762 or RTMO00973 or RTMO01418 or RTMO01653 or RTMO01651 or RTMO02850 or RTMO02849 or RTMO00292 or RTMO01785 or RTMO02649 or RTMO01763 or RTMO01416 or RTMO02653 or RTMO01652 or RTMO03200 or RTMO01415 or RTMO00881 or RTMO01492 or RTMO00506 or RTMO00511 or RTMO03198 or RTMO01493 or RTMO03199 or RTMO02812 or RTMO01417 or RTMO02809 or RTMO01045 or RTMO01761 or RTMO02654
   Rhea 37359; KEGG R02631; MetaNetX MNXR107631

34. Hexokinase (D-glucose:ATP) (HEX1), EC 2.7.1.199
   D-Glucose + Protein N(pi)-phospho-L-histidine -> Glucose 6-phosphate + prohis  (cytosol)
   Genes: RTMO01045 or RTMO01762 or RTMO01651 or RTMO01418 or RTMO01653 or RTMO01493 or RTMO01633 or RTMO02850 or RTMO00292 or RTMO02653 or RTMO01785 or RTMO01763 or RTMO02849 or RTMO00973 or RTMO02649 or RTMO01416 or RTMO01652 or RTMO03198 or RTMO01415 or RTMO00881 or RTMO01492 or RTMO03200 or RTMO00511 or RTMO00506 or RTMO02812 or RTMO03199 or RTMO01417 or RTMO02809 or RTMO02654 or RTMO01761
   Rhea 33367; KEGG R02738; MetaNetX MNXR107699

35. (R)-lactate hydro-lyase (adding N-acetyl-D-glucosamine 6-phosphate (ACM6PH), EC 4.2.1.126
   N-Acetylmuramic acid 6-phosphate + H2O + H+ <-> (R)-Lactate + N-Acetyl-D-glucosamine  (cytosol)
   Genes: RTMO03966
   Rhea 26410; KEGG R08555; MetaNetX MNXR95273